Relations of Homo sapiens CACNB3 in HumanCyc, through Pathway Commons
Pathway Commons derived these pairs by rule from the database's reactions. Any PMIDs belong to those reactions, and may not test the pair.

CACNB3 catalyses a step that follows the step catalysed by SLC24A1 [PMID 1309948, 2457808, 2844759, 5961668, 6218823, 8107964 and 56 more]; SLC8A3 [PMID 1309948, 1374913, 2457808, 2844759, 5961668, 6218823 and 68 more].
CACNB3 catalyses a step that precedes the step catalysed by SLC24A1 [PMID 1309948, 2457808, 2844759, 5961668, 6218823, 8107964 and 56 more]; SLC8A3 [PMID 1309948, 1374913, 2457808, 2844759, 5961668, 6218823 and 54 more].
CACNB3 controls transport of the chemical calcium(2+) [PMID 1309948, 2457808, 2844759, 5961668, 6218823, 7641683 and 63 more].